4'-methoxychalcone
Mus musculus, Comparative Toxicogenomics Database, MeSH C097470

4'-methoxychalcone analog results in increased expression of mRNA:
- Adipoq, Fabp4, Fasn, Pparg, Slc2a4 (PMID 28528971)

Interactions in context:
- [4'-methoxychalcone analog co-treated with TNF protein] results in increased expression of ADIPOQ mRNA (PMID 28528971)
- 4'-methoxychalcone analog inhibits the reaction [TNF protein results in increased expression of CCL2 mRNA] (PMID 28528971)
- 4'-methoxychalcone analog inhibits the reaction [TNF protein results in decreased expression of FABP4 mRNA] (PMID 28528971)
- 4'-methoxychalcone analog inhibits the reaction [TNF protein results in decreased expression of FASN mRNA] (PMID 28528971)
- 4'-methoxychalcone analog inhibits the reaction [TNF protein results in increased expression of IL6 mRNA] (PMID 28528971)
- 4'-methoxychalcone analog inhibits the reaction [TNF protein results in decreased expression of PPARG mRNA] (PMID 28528971)
- 4'-methoxychalcone analog results in increased expression of and results in increased activity of PPARG protein (PMID 28528971)
- 4'-methoxychalcone analog inhibits the reaction [TNF protein results in increased expression of SERPINE1 mRNA] (PMID 28528971)
